Receptor: SLC8A1
Organism: Homo sapiens
Protein name: Sodium/calcium exchanger 1

Ligands in cell-cell communication lists:
1. Eicosapentaenoic acid: listed by MetaLinksDB; metabolite inhibition; score 800
2. Ouabain: listed by MetaLinksDB; metabolite activation; score 950